Caption: Simulations of the ecological model with 8 species were run in pairs: one version with a set of specialists degrading each input and intermediate metabolite in turn and one version with generalists with random complementary allocation of enzymes for each metabolic step among species (so that each enzyme summed to 1.0 across the set of species, and enzyme allocation summed to 1 within each species). Parameter values were drawn from uniform distributions (between 0.13 to 1 for c, v and K parameters, and between 0.01 to 0.05 for D). Values for each enzyme were the same within a specialist versus generalist pair of simulations, but varied among 1000 replicated runs of those pairs. Red = higher steady-state concentrations of a metabolite for generalists than specialists, on average across 1000 replicates. Blue = lower concentrations for generalists than specialists. The thickness of arrows is proportional to the difference in average allocation of enzyme to that step between the starting species of generalists and the final surviving species: values ranged from 0.008 for starch to malto-oligosaccharides to -0.006 for fructo-oligosaccharide to fructose.
Paper: Species matter for predicting the functioning of evolving microbial communities – An eco-evolutionary model. Timothy G. Barraclough. PLoS One. 2019;14(8):e0218692. PMC6699713, F5
Pathway figure: Species matter for predicting the functioning of evolving microbial communities – An eco-evolutionary model
